CHEK2 (Homo sapiens): relations recorded in HumanCyc
Pathway Commons derived these pairs by rule from the database's reactions. Any PMIDs belong to those reactions, and may not test the pair.

CHEK2 catalyses a step that follows the step catalysed by OGA [PMID 11788610].